Source: MiMeDB, the Microbial Metabolites Database

Reactions (main precursor => main product)
L-Cysteine => Sn-Glycerol-1-phosphate; enzyme: Phosphatidylglycerol--prolipoprotein diacylglyceryl transferase; found in 536 microbes, among them Listeria welshimeri, Burkholderia cenocepacia, Aeromonas hydrophila, Shewanella sp. ANA-3, Clostridium novyi, Francisella tularensis, Mycobacterium avium, Bifidobacterium adolescentis, Escherichia coli, Yersinia enterocolitica, Azoarcus sp. BH72, Mycobacterium bovis, Neisseria meningitidis, Psychromonas ingrahamii, Acidovorax citrulli, bacilliformis, Burkholderia mallei, Desulfovibrio vulgaris, Polaromonas naphthalenivorans, Campylobacter jejuni, Verminephrobacter eiseniae, Halorhodospira halophila, Prochlorococcus marinus, Streptococcus pyogenes, Lactococcus lactis, Methylibium petroleiphilum, Streptococcus salivarius, Acinetobacter baumannii, Actinobacillus pleuropneumoniae, Burkholderia pseudomallei, Rhodobacter sphaeroides, thermodenitrificans, Corynebacterium glutamicum, Aeromonas salmonicida, Polynucleobacter necessarius, Yersinia pestis, Stutzerimonas stutzeri, Streptococcus suis, Enterobacter sp. 638, mendocina, Vibrio cholerae, Dehalococcoides sp. BAV1, Acidiphilium cryptum, Clostridium botulinum, Legionella pneumophila, Thermotoga petrophila, Staphylococcus aureus, Clostridium kluyveri, Mycobacterium tuberculosis, Haemophilus influenzae, Sphingomonas wittichii, Limosilactobacillus reuteri, Brucella ovis, Pseudomonas putida, Janthinobacterium sp. Marseille, Klebsiella pneumoniae, Sinorhizobium medicae, Pseudomonas aeruginosa, Marinomonas sp. MWYL1, Ochrobactrum anthropi, pseudotuberculosis, Bacillus cytotoxicus, Campylobacter curvus, Fervidobacterium nodosum, Campylobacter hominis, Cronobacter sakazakii, Vibrio campbellii, amyloliquefaciens, Campylobacter concisus, Citrobacter koseri, Streptococcus gordonii, Arcobacter butzleri, Rickettsia canadensis, Serratia proteamaculans, Rickettsia akari, Rickettsia rickettsii, Rickettsia bellii, Burkholderia multivorans, Gluconacetobacter diazotrophicus, Bartonella tribocorum, burnetii, Brucella canis, Salmonella enterica, Bacillus weihenstephanensis, Acaryochloris marina, Brucella suis, Thermoanaerobacter sp. X514, Thermoanaerobacter pseudethanolicus, Xanthomonas campestris, Finegoldia magna, Caulobacter sp. K31, Francisella philomiragia, Xylella fastidiosa, Ureaplasma parvum, Lysinibacillus sphaericus, Streptococcus pneumoniae, Mycobacterium abscessus, Streptomyces griseus, Leptothrix cholodnii, Burkholderia ambifaria, Stenotrophomonas maltophilia, Beijerinckia indica, Burkholderia phymatum, Porphyromonas gingivalis, Brucella abortus, Xanthomonas oryzae, Burkholderia phytofirmans, Shigella boydii, Ralstonia pickettii, Helicobacter pylori, tasmaniensis, Wolbachia endosymbiont of Culex quinquefasciatus, Bifidobacterium longum, Chloroherpeton thalassium, Cupriavidus taiwanensis, Proteus mirabilis, Phenylobacterium zucineum, Neisseria gonorrhoeae, Streptococcus equi; source RHEA

Reaction type: Transfer of the diacylglyceryl group